Relations of Homo sapiens NDST3 in Recon X, through Pathway Commons
These relations were computed from reaction records, so a cited paper may support only one of the underlying steps.

NDST3 catalyses a step that follows the step catalysed by EXT1 [PMID 7550340, 7601448, 8782816, 9037597, 9230113, 9473480 and 11 more]; EXT2 [PMID 7550340, 7601448, 8782816, 9037597, 9230113, 9473480 and 11 more]; EXTL1 [PMID 7550340, 7601448, 8782816, 9037597, 9230113, 9473480 and 11 more]; EXTL3 [PMID 7550340, 7601448, 8782816, 9037597, 9230113, 9473480 and 11 more]; SLC35B2 [PMID 7601448, 8619989, 9230113, 9601056, 9915799, 11087757 and 4 more].
NDST3 catalyses a step that precedes the step catalysed by GLCE [PMID 7601448, 9230113, 9601056, 9915799, 11087757, 11274177 and 4 more].
NDST3 controls consumption of 3'-phosphonato-5'-adenylyl sulfate(4-) [PMID 7601448, 9230113, 9601056, 9915799, 11087757, 12634318 and 1 more].
NDST3 controls production of acetate [PMID 7601448, 9230113, 9601056, 9915799, 11087757, 12634318]; adenosine 3',5'-bismonophosphate(4-) [PMID 7601448, 9230113, 9601056, 9915799, 11087757, 12634318 and 1 more].